Iron-sulfur cluster biosynthesis in Neisseria gonorrhoeae (strain NCCP11945)

Class: Cofactor biosynthesis

Member: Cysteine desulfurase IscS, gene iscS (NGK_1278), UniProt B4RMB8, EC 2.8.1.7
  (sulfur carrier)-H + L-cysteine = (sulfur carrier)-SH + L-alanine [RHEA:43892]
  Cofactors: pyridoxal 5'-phosphate
  Location: Cytoplasm
  Function: Master enzyme that delivers sulfur to a number of partners involved in Fe-S cluster assembly, tRNA modification or cofactor biosynthesis. Catalyzes the removal of elemental sulfur atoms from cysteine to produce alanine. Functions as a sulfur delivery protein for Fe-S cluster synthesis onto IscU, an Fe-S scaffold assembly protein, as well as other S acceptor proteins.
  Evidence for the pathway: by sequence model
